Regulon: YhaJ regulon
Organism: Escherichia coli K-12 MG1655
Source: RegulonDB 14.5
Regulator type: transcription factor
Targets: 8 genes (8 activated, 0 repressed, 0 both)
Site symmetry: inverted-repeat
YhaJ is a member of the LysR protein family. It was previously associated with regulation of virulence in an enterohemorrhagic Escherichia coli (EHEC) strain []. Its capability to bind to the promoter regions of several genes in E. coli and regulate their activity has been demonstrated .
Encoded by: yhaJ
Also called: YhaJ
Active forms: YhaJ

Regulated transcription units and genes:
- yhaKL: yhaK, bicupin-related protein; yhaL, uncharacterized protein YhaL
    activator; strong evidence (binding of purified proteins; gene expression analysis). PMID 27713734
- bssS (promoter bssSp1, sigma32): bssS, regulator of biofilm formation
    activator; strong evidence (binding of purified proteins; gene expression analysis). PMID 27713734
- ybiJ: ybiJ, DUF1471 domain-containing protein YbiJ
    activator; strong evidence (binding of purified proteins; gene expression analysis). PMID 27713734
- yhhW: yhhW, quercetin 2,3-dioxygenase
    activator; strong evidence (binding of purified proteins; gene expression analysis). PMID 27713734
- yqjF: yqjF, DoxX family protein
    activator; strong evidence (binding of purified proteins; gene expression analysis). PMID 27713734
- ygiD: ygiD, 4,5-DOPA dioxygenase extradiol
    activator; strong evidence (binding of purified proteins; gene expression analysis). PMID 27713734
- yhaJ: yhaJ, DNA-binding transcriptional activator YhaJ
    activator; weak evidence (chip-pcr evidence used in manual assertion; gene expression analysis). PMID 32576674
